An enzyme

The enzyme described above: Transferred to 2.5.1.153
EC 3.1.7.8
Class: Hydrolases > Acting on ester bonds > Diphosphoric-monoester hydrolases

Comment
Transferred entry: tuberculosinol synthase. Now known to be partial activity of EC 2.5.1.153, adenosine tuberculosinyltransferase.

History
EC 3.1.7.8 created 2011, deleted 2020
